Pathway figure: MTORC1/NFKB/DPP4 signaling pathway activation in HPH
Paper: Crosstalk between the Akt/mTORC1 and NF-κB signaling pathways promotes hypoxia-induced pulmonary hypertension by increasing DPP4 expression in PASMCs. Ying Li, et al. Acta Pharmacol Sin. 2019 Oct;40(10):1322-1333. PMC6786428, F7

Caption: Schematic diagram of mTORC1/NF-κB/DPP4 signaling pathway activation in HPH. Hypoxia activates the Akt/mTORC1 signaling pathway in PASMCs; mTORC1 phosphorylates IKKα/β, and IKKα/β then phosphorylates IκB. This leads to the degradation of IκB and thus the release and activation of NF-κB. Activated NF-κB moves to the nucleus and induces the expression of its target gene DPP4. Inhibition of DPP4 by sitagliptin can attenuate HPH
